Ligand: MST1R
Organism: Homo sapiens
Protein name: Macrophage-stimulating protein receptor

Receptors in cell-cell communication lists:
MST1 (Hepatocyte growth factor-like protein): listed by HPMR (via LIANA); most lists have ligand and receptor the other way round